monomethylamine (cpd15895) in ModelSEED biochemistry

formula CH6N, charge 1, mass 32.0

BiGG mma

Formed in:
- (CH3)2NH + CoM <=> Methyl CoM + monomethylamine (rxn10496)
- H+ [outside] + monomethylamine [outside] <=> H+ [inside] + monomethylamine [inside] (rxn10573)
Consumed in:
- CoM + monomethylamine <=> NH3 + Methyl CoM (rxn10572)